Pathway: XMP biosynthesis via de novo pathway
Organism: Schizosaccharomyces pombe (strain 972 / ATCC 24843) (Fission yeast)

Class: Purine metabolism

Sub-pathway: XMP from IMP
Step 1 of 1: Inosine-5'-monophosphate dehydrogenase, gene gua1, UniProt O14344, EC 1.1.1.205
  IMP + NAD(+) + H2O = XMP + NADH + H(+) [RHEA:11708]
  Cofactors: K(+)
  Regulation: Mycophenolic acid (MPA) is a non-competitive inhibitor that prevents formation of the closed enzyme conformation by binding to the same site as the amobile flap. In contrast, mizoribine monophosphate (MZP) is a competitive inhibitor that induces the closed conformation. MPA is a potent inhibitor of mammalian IMPDHs but a poor inhibitor of the bacterial enzymes. MZP is a more potent inhibitor of bacterial IMPDH.
  Location: Cytoplasm
  Evidence for the pathway: by sequence model
